Reaction class: C1b-C2x:*-*:C1b+C5a-C1x+C2y; C6a-C7x:O6a+*-*+O7x:C1b+O6a-C1x+O6a; O5a-O7x:*-C7x:C5a-C2y
KEGG reaction class RC00825 (atom-type changes at the reaction centre, the different atoms and the matched atoms)

Substrate-product pairs
- 3-Oxoadipate / 2-Oxo-2,3-dihydrofuran-5-acetate

Reactions
- 2-Oxo-2,3-dihydrofuran-5-acetate + H2O <=> 3-Oxoadipate (R02991)

Pathways
- Benzoate degradation (rn00362)
- Metabolic pathways (rn01100)
- Microbial metabolism in diverse environments (rn01120)
- Degradation of aromatic compounds (rn01220)

Orthologs
- 3-oxoadipate enol-lactonase [EC:3.1.1.24] (K01055)
- 3-oxoadipate enol-lactonase / 4-carboxymuconolactone decarboxylase [EC:3.1.1.24 4.1.1.44] (K14727)
